Curated chemical-gene interactions, Comparative Toxicogenomics Database
Organism: Homo sapiens

The compound results in increased secretion of protein:
- GOT1, GPT (PMID 36442613)

Interactions in context:
- the compound affects the reaction [cyclohexyl methylphosphonofluoridate results in decreased activity of ACHE protein] (PMID 25451328)
- the compound affects the reaction [Sarin results in decreased activity of ACHE protein] (PMID 38446233)
- the compound affects the reaction [S-(N,N-diethylaminoethyl) isobutyl methylphosphothiolate results in decreased activity of ACHE protein] (PMID 25451328)
- the compound affects the reaction [VX-agent results in decreased activity of ACHE protein] (PMID 38446233)
- the compound inhibits the reaction [cyclohexyl methylphosphonofluoridate binds to and results in decreased activity of ACHE protein] (PMID 22975155)
- the compound inhibits the reaction [cyclohexyl methylphosphonofluoridate results in decreased activity of ACHE protein] (PMID 20433814, 20888357, 26210933)
- the compound inhibits the reaction [Isoflurophate results in decreased activity of ACHE protein] (PMID 18344198)
- the compound inhibits the reaction [leptophos oxon results in decreased activity of ACHE protein] (PMID 21673941)
- the compound inhibits the reaction [methamidophos results in decreased activity of ACHE protein] (PMID 21673941)
- the compound inhibits the reaction [methylparaoxon results in decreased activity of ACHE protein] (PMID 17265452)
- the compound inhibits the reaction [Organophosphorus Compounds results in decreased activity of ACHE protein] (PMID 20096273)
- the compound inhibits the reaction [Paraoxon binds to and results in decreased activity of ACHE protein] (PMID 22975155)
- the compound inhibits the reaction [Paraoxon results in decreased activity of ACHE protein] (PMID 20971170, 26210933)
- the compound inhibits the reaction [Sarin binds to and results in decreased activity of ACHE protein] (PMID 22975155)
- the compound inhibits the reaction [Sarin results in decreased activity of ACHE protein] (PMID 20433814, 20888357, 25451328)
- the compound inhibits the reaction [S-(N,N-diethylaminoethyl) isobutyl methylphosphothiolate results in decreased activity of ACHE protein] (PMID 18555982, 20433814, 20888357)
- the compound inhibits the reaction [Soman results in decreased activity of ACHE protein] (PMID 18555982)
- the compound inhibits the reaction [tabun results in decreased activity of ACHE protein] (PMID 20433814, 25451328, 26210933)
- the compound inhibits the reaction [VX-agent binds to and results in decreased activity of ACHE protein] (PMID 22975155)
- the compound inhibits the reaction [VX-agent results in decreased activity of ACHE protein] (PMID 20433814, 20888357, 25451328)
- the compound affects the reaction [Sarin results in decreased activity of BCHE protein] (PMID 38446233)
- the compound affects the reaction [VX-agent results in decreased activity of BCHE protein] (PMID 38446233)
- the compound inhibits the reaction [Sarin analog inhibits the reaction [BCHE protein results in increased hydrolysis of Butyrylthiocholine]] (PMID 21802514)
- the compound inhibits the reaction [Sarin analog results in decreased activity of BCHE protein] (PMID 21802514)

Effects on cell and tissue processes:
- the compound results in increased apoptotic process, in Hep G2 Cells (PMID 30682493)
- the compound results in increased lipid catabolic process, in Hep G2 Cells, Intracellular Space (PMID 30682493)
- the compound results in increased protein modification process, in Hep G2 Cells, Intracellular Space (PMID 30682493)
- the compound affects superoxide anion generation, in Hep G2 Cells, Intracellular Space (PMID 30682493)

Compound: N,N'-monomethylenebis(pyridiniumaldoxime) (MeSH C005514)
